MNXR201299: reaction in the MetaNetX namespace

Reaction: UDP (MNXM1102128) + an N(4)-{beta-D-GlcNAc-(1->2)-[beta-D-GlcNAc-(1->4)]-alpha-D-Man-(1->3)-[beta-D-GlcNAc-(1->2)-[beta-D-GlcNAc-(1->6)]-alpha-D-Man-(1->6)]-beta-D-Man-(1->4)-beta-D-GlcNAc-(1->4)-beta-D-GlcNAc}-L-asparaginyl-[protein] (MNXM1563299) = UDP-N-acetyl-alpha-D-glucosamine (MNXM1104529) + an N(4)-{beta-D-GlcNAc-(1->2)-alpha-D-Man-(1->3)-[beta-D-GlcNAc-(1->2)-[beta-D-GlcNAc-(1->6)]-alpha-D-Man-(1->6)]-beta-D-Man-(1->4)-beta-D-GlcNAc-(1->4)-beta-D-GlcNAc}-L-asparaginyl-[protein] (MNXM1563298)
Not balanced or not checked.
Compounds:
- UDP (MNXM1102128; chebi:58223), C9H11N2O12P2, charge -3, SMILES O=C1C=CN([C@@H]2O[C@H](COP(=O)([O-])OP(=O)([O-])[O-])[C@@H](O)[C@H]2O)C(=O)N1
- an N(4)-{beta-D-GlcNAc-(1->2)-[beta-D-GlcNAc-(1->4)]-alpha-D-Man-(1->3)-[beta-D-GlcNAc-(1->2)-[beta-D-GlcNAc-(1->6)]-alpha-D-Man-(1->6)]-beta-D-Man-(1->4)-beta-D-GlcNAc-(1->4)-beta-D-GlcNAc}-L-asparaginyl-[protein] (MNXM1563299; rheaG:17734)
- UDP-N-acetyl-alpha-D-glucosamine (MNXM1104529; chebi:57705), C17H25N3O17P2, charge -2, SMILES CC(=O)N[C@H]1[C@@H](OP(=O)([O-])OP(=O)([O-])OC[C@H]2O[C@@H](N3C=CC(=O)NC3=O)[C@H](O)[C@@H]2O)O[C@H](CO)[C@@H](O)[C@@H]1O
- an N(4)-{beta-D-GlcNAc-(1->2)-alpha-D-Man-(1->3)-[beta-D-GlcNAc-(1->2)-[beta-D-GlcNAc-(1->6)]-alpha-D-Man-(1->6)]-beta-D-Man-(1->4)-beta-D-GlcNAc-(1->4)-beta-D-GlcNAc}-L-asparaginyl-[protein] (MNXM1563298; rheaG:17733)

The same reaction in each source database:
- Rhea 69619: an N(4)-{beta-D-GlcNAc-(1->2)-alpha-D-Man-(1->3)-[beta-D-GlcNAc-(1->2)-[beta-D-GlcNAc-(1->6)]-alpha-D-Man-(1->6)]-beta-D-Man-(1->4)-beta-D-GlcNAc-(1->4)-beta-D-GlcNAc}-L-asparaginyl-[protein] + UDP-N-acetyl-alpha-D-glucosamine = an N(4)-{beta-D-GlcNAc-(1->2)-[beta-D-GlcNAc-(1->4)]-alpha-D-Man-(1->3)-[beta-D-GlcNAc-(1->2)-[beta-D-GlcNAc-(1->6)]-alpha-D-Man-(1->6)]-beta-D-Man-(1->4)-beta-D-GlcNAc-(1->4)-beta-D-GlcNAc}-L-asparaginyl-[protein] + UDP + H(+)
